folate transformations III (E. coli)

Organism: Escherichia coli K-12 MG1655
Source: EcoCyc 27.1

Identifier: 1CMET2-PWY
Synonyms: N10-formyl-THF biosynthesis; N10-formyl-tetrahydrofolate biosynthesis
Pathway class: Folate Transformations
Evidence: experimental

Summary:
General Background

Folates are tripartite molecules comprising pterin, p-aminobenzoate (pABA), and glutamate moieties. In natural folates the pterin ring exists in the dihydro or tetrahydro state. Folate usually has a gamma-linked polyglutamyl tail of up to eight residues attached to the first glutamate. The one-carbon units (methyl or formyl) are either attached to the N-5 of the pterin moiety, to the N-10 of the pABA moiety or bridged in between these two (e.g., 5,10-methenyl or methylene-THF). 10-formyl-tetrahydrofolates are involved in tetrahydrofolate, purine and formate synthesis [PMID 7868604, 17645794]. 

About This Pathway

The formation of the formyl and methyl derivatives of tetrahydrofolate (vitamin B9) directly involved in or representing side steps of the biosynthesis of this vital cofactor is displayed in this pathway. Conversion of 10-formyl-tetrahydrofolate to tetrahydrofolate occurs either directly through hydrolysis or via 5-methyl-tetrahydrofolate in several steps [PMID 7868604, 17645794].

Steps:
1. a 5,10-methylene-tetrahydrofolate + NADH + H+ => an N5-methyl-tetrahydrofolate + NAD+ (EC 1.5.1.54; RXN-22438)
   enzyme: 5,10-methylenetetrahydrofolate reductase, encoded by metF (b3941); cofactors: FAD; Km a 5,10-methylene-tetrahydrofolate 0.5 µM, a 5,10-methylene-tetrahydrofolate 3.9 µM, an N5-methyl-tetrahydrofolate 85 µM, NADH 17 µM, NADH 20 µM, NADH 66 µM, a 5,10-methylene-tetrahydrofolate 0.8 µM, NADH 13 µM; kcat NADH 10.4 /s, NADH 23.5 /s, NADH 55 /s; evidence: experimental, PMID 9922232, 11371181
   follows step 6
2. L-homocysteine + an N5-methyl-tetrahydrofolate => L-methionine + a tetrahydrofolate-glutamate (EC 2.1.1.13; HOMOCYSMETB12-RXN)
   enzyme: cobalamin-dependent methionine synthase, encoded by metH (b4019); cofactors: cob(I)alamin, Zn2+; inhibited by nitrous oxide (irreversible), tetrahydropteroyl mono-L-glutamate, L-methionine; Km L-homocysteine 15 µM, an N5-methyl-tetrahydrofolate 35 µM, L-homocysteine 0.8 µM, an N5-methyl-tetrahydrofolate 27.8 µM; kcat an N5-methyl-tetrahydrofolate 18.8 /s; evidence: experimental, PMID 17567043, 9201956, 17924667, 9250984, 8572314, 2668277, 4154078, 2271698, 8142373, 8142374, 8652589, 8652590, 9398304. Note: The enzyme from E. coli B, which is nearly identical to that from E. coli K-12, has been purified and analyzed in [PMID 5337044, 4886251, 4886252, 3536916, 2853966].  In the course of catalysis, the methyl group is first transferred to the cobalamin cofactor, forming methylcob(III)alamin. From there, the methyl group is transferred to L-homocysteine, forming L-methionine.   Nitrous oxide is degraded by a one-electron reduction via oxidation of cob(I)alamin to cob(II)alamin [PMID 8142373], which appears to release a potent oxidant that irreversibly damages the C-terminal AdoMet-binding domain [PMID 8142374].
3. glycine + a 5,10-methylene-tetrahydrofolate + H2O <=> L-serine + a tetrahydrofolate-glutamate (EC 2.1.2.1; GLYOHMETRANS-RXN)
   enzyme: 5,10-methylenetetrahydrofolate:glycine hydroxymethyltransferase, encoded by glyA (b2551); cofactors: pyridoxal 5'-phosphate; inhibited by chloride (competitive), D-alanine, methylmethanethiosulfonate, 5,5'-dithio-bis-2-nitrobenzoate; Km glycine 250 µM, a tetrahydrofolate-glutamate 7.3 µM, L-serine 140 µM; kcat L-serine 11.4 /s; evidence: experimental, PMID 14276110, 4550600, 3891721, 3512553, 1731867, 1517215, 8226831, 7925461, 9523719, 10858298, 17341210, 19019081, 19883126. Note: Partial purification and characterization of glycine hydroxymethyltransferase reported in [PMID 4550600] used E. coli 113-3 (ATCC 11105), an E. coli W auxotroph.  The Kd for glycine is 850 µM [PMID 3891721]. The Kd for PLP is 5 nM [PMID 19883126].
   follows step 6
4. a 5,10-methylene-tetrahydrofolate + dUMP => dTMP + a 7,8-dihydrofolate (EC 2.1.1.45; THYMIDYLATESYN-RXN)
   enzyme: thymidylate synthase, encoded by thyA (b2827); cofactors: Mg2+; activated by 2-mercaptoethanol; inhibited by a 5,10-methylene-tetrahydrofolate (competitive); Km dUMP 2.4 µM, a 5,10-methylene-tetrahydrofolate 15 µM, dUMP 1.3 µM, dUMP 2.7 µM, a 5,10-methylene-tetrahydrofolate 16 µM, a 5,10-methylene-tetrahydrofolate 14 µM, dUMP 10 µM, F-dUMP 110 µM, F-dUMP 113 µM, dUMP 10.4 µM; kcat dUMP 8.7 /s, dUMP 3.6 /s, dUMP 3.2 /s; evidence: experimental, PMID 42538, 370779, 6340111, 3278315, 1932030, 9100016, 23611499, 28715177. Note: The E. coli B enzyme has been studied; e.g. see [PMID 13998281, 5337157, 1095583].  Thymidylate synthase appears to be activated by an interaction with the ribosome [PMID 28715177].
   follows step 6
5. a 7,8-dihydrofolate + NADPH + H+ => a tetrahydrofolate-glutamate + NADP+ (EC 1.5.1.3; DIHYDROFOLATEREDUCT-RXN)
   enzyme: dihydrofolate reductase, encoded by folA (b0048); inhibited by putrescine, 2,4-diamino-6-methyl-5,3'-(3-trifluoromethylphenoxy)prop-1'-yloxypyrimidine (competitive), 2,4-diamino-6-ethyl-5,3'-(2-trifluoromethylphenoxy)prop-1'-yloxypyrimidine (competitive), Na+, 2,4-diamino-6-ethyl-5,3'-(2-cyclohexylphenoxy)prop-1'-yloxypyrimidine (competitive), Rb+, Ba2+, Ca2+, trimethoprim (competitive), Mg2+, spermine, ethylenediamine, methotrexate (competitive), 1,4-bis-{[N-(1-imino-1-guanidino-methyl)]sulfanylmethyl}-3,6-dimethyl-benzene (competitive), 2,4-diamino-6-ethyl-5,3'-(2-trifluoromethyl-4-sulphonamidophenoxy)prop-1'-yloxypyrimidine, 1-(p-butylphenyl)-2,2-dimethyl-4,6-diamino-1,2-dihydro-s-triazine, 2,4-diamino-6-methyl-5,3'-(2-trifluoromethylphenoxy)prop-1'-yloxypyrimidine (competitive), 2,4-diamino-6-methyl-5,3'-(3-nitrophenoxy)prop-1'-yloxypyrimidine (competitive), K+, cadaverine, pyrimethamine (competitive), Cs+, spermidine, 5-[[4-methoxy-3-(phenylmethoxy)phenyl]methyl]-2,4-pyrimidinediamine, calcium chloride, barium chloride; Km a 7,8-dihydrofolate 1.6 µM, a 7,8-dihydrofolate 1.3 µM, a 7,8-dihydrofolate 0.7 µM, a 7,8-dihydrofolate 0.97 µM, a 7,8-dihydrofolate 1.2 µM, NADPH 1.9 µM, NADPH 2.52 µM, NADPH 4.6 µM, NADPH 4.8 µM, a 7,8-dihydrofolate 1 µM, NADPH 6.8 µM, a 7,8-dihydrofolate 3.2 µM; kcat a 7,8-dihydrofolate 24.8 /s, a 7,8-dihydrofolate 5.3 /s, a 7,8-dihydrofolate 5.4 /s, a 7,8-dihydrofolate 12.6 /s, a 7,8-dihydrofolate 13.7 /s, a 7,8-dihydrofolate 24.6 /s, NADPH 19.2 /s, a 7,8-dihydrofolate 18.4 /s; evidence: experimental, PMID 46. Note: The enzyme utilized NADH and folate as alternative substrates, but the apparent Kms were 268 μM and 16 μM, respectively [PMID 46].  Kinetic parameters for the E. coli B enzyme have been reported [PMID 4401227].  Inhibitory 1-phenyl-6,6-dimethyl-1,3,5-triazine-2,4-diamine derivatives have been studied in detail [PMID 26414808].
   enzyme: dihydrofolate reductase, encoded by folM (b1606); inhibited by methotrexate (competitive); Km a 7,8-dihydrofolate 4.3 µM, NADPH 1.9 µM, a 7,8-dihydrofolate 9.5 µM; kcat a 7,8-dihydrofolate 0.24 /s; evidence: experimental, PMID 14617668, 24517487. Note: The enzyme can not reduce folate or biopterin [PMID 14617668].  The addition of an osmolyte decreases the kcat/Km for dihydrofolate [PMID 24517487].
6. glycine + a tetrahydrofolate-glutamate + NAD+ => a 5,10-methylene-tetrahydrofolate + ammonium + CO2 + NADH (EC 1.4.1.27; GCVMULTI-RXN)
   enzyme: gcv system, encoded by gcvT (b2905) + gcvH (b2904) + gcvP (b2903) + lpd (b0116); cofactors: (R)-lipoate; Km a 5,10-methylene-tetrahydrofolate 67.7 µM, a 5,10-methylene-tetrahydrofolate 88.1 µM; kcat a 5,10-methylene-tetrahydrofolate 14.4 /s, a 5,10-methylene-tetrahydrofolate 18.4 /s; evidence: experimental, PMID 2211531. Note: This reaction represents the net reaction catalyzed by the glycine cleavage system enzyme complex.
   follows step 3, 2
7. a 5,10-methylene-tetrahydrofolate + NADP+ <=> a 5,10-methenyltetrahydrofolate + NADPH (EC 1.5.1.5; METHYLENETHFDEHYDROG-NADP-RXN)
   enzyme: methylenetetrahydrofolate dehydrogenase, encoded by folD (b0529); inhibited by 2-mercaptoethanol, IMP, ATP (competitive), 10-formyl-tetrahydrofolate mono-L-glutamate (noncompetitive), tris, GTP, carolacton (competitive), 10-formyl-tetrahydrofolate mono-L-glutamate; Km a 5,10-methylene-tetrahydrofolate 279 µM, NADP+ 187 µM, NADP+ 300 µM, a 5,10-methylene-tetrahydrofolate 250 µM, NADP+ 520 µM; kcat a 5,10-methylene-tetrahydrofolate 19.9167 /s, NADP+ 17.0833 /s; evidence: experimental, PMID 1748668, 4378935, 25988590, 29142318, 32795532. Note: Binding of a single NADP cofactor per subunit occurs presumably at the dehydrogenase active site. Binding of two tetrahydrofolate cofactors occurs per subunit. The dehydrogenase activity is inhibited by several mono- and divalent salts. The pH optimum of the enzyme is approximately 8.5 [PMID 9061797].  Purification of the enzyme reported in [PMID 4378935] was from an unreported E. coli strain. Purification in [PMID 350870] was from E. coli B; [PMID 1748668] used a strain called E. coli BE.
8. a (6S)-5-formyltetrahydrofolate + ATP => a 5,10-methenyltetrahydrofolate + ADP + phosphate (EC 6.3.3.2; 5-FORMYL-THF-CYCLO-LIGASE-RXN)
   enzyme: 5-formyltetrahydrofolate cyclo-ligase, encoded by fau (b2912); evidence: experimental, PMID 20952389
9. a 5,10-methenyltetrahydrofolate + H2O <=> an N10-formyl-tetrahydrofolate + H+ (EC 3.5.4.9; METHENYLTHFCYCLOHYDRO-RXN)
   enzyme: methenyltetrahydrofolate cyclohydrolase, encoded by folD (b0529); inhibited by 10-formyl-tetrahydrofolate mono-L-glutamate (competitive), carolacton (competitive); Km a 5,10-methenyltetrahydrofolate 26 µM; kcat a 5,10-methenyltetrahydrofolate 40.8833 /s; evidence: experimental, PMID 1748668, 25988590, 29142318, 32795532. Note: Purification of the enzyme reported in [PMID 350870] was from E. coli B; [PMID 1748668] used a strain called E. coli BE.
   follows step 7

Genes (12): metF, metH, glyA, thyA, folA, folM, gcvT, gcvH, gcvP, lpd, folD, fau
